Exchange and demand reactions in an organism that the file does not name
Subsystem of Published model iCB925, a genome-scale metabolic model of an organism that the file does not name. It holds 19 reactions.

Boundary reactions, extracellular, both ways: 4abz; btn; glc-D; h; h2o; nh4; pi; so4; thm.

Boundary reactions, extracellular, leaves the system: ac; acetone; but; butoh; co2; etoh; h2; lac-D; lac-L; succ.